Candidate Homo sapiens genes, from OCR of the figure and alias matching: SMAD2, SMAD3, KEAP1, CAT

Caption: Integrated molecular pathways regulated by luteolin. Luteolin exerts multi-target regulatory effects by modulating key interconnected pathways in reproductive tissues. It suppresses PI3K/AKT activation, reduces oxidative stress through Nrf2/KEAP1 stabilization, and inhibits MAPK–NF-κB signaling, leading to decreased pro-inflammatory cytokine expression. Luteolin also attenuates TGF-β1-Smad2/3 phosphorylation to limit fibrotic responses, while interacting with ERα and ERβ to modulate hormone-responsive gene expression. Through these coordinated actions, luteolin restores redox balance, reduces inflammation and fibrosis, and regulates hormone-dependent cellular responses
Paper: Systems-level actions of luteolin in female reproductive disorders: from molecular mechanisms to clinical translation. Lenah S. Binmahfouz, et al. Front Pharmacol. 2026 Feb 25;17(NA). PMC12975974, F2
Pathway figure: Integrated molecular pathways regulated by luteolin
